N-(3-methoxy-5-methyl-2-pyrazinyl)-2-[4-(1,3,4-oxadiazol-2-yl)phenyl]-3-pyridinesulfonamide
Type: chemical
Organism: Homo sapiens
Identifier: CHEBI:94573

Targets:
- N-(3-methoxy-5-methyl-2-pyrazinyl)-2-[4-(1,3,4-oxadiazol-2-yl)phenyl]-3-pyridinesulfonamide (chemical) down-regulates EDNRA by chemical inhibition. Other